Organism: Homo sapiens
Source: OmniPath curated transcription factor targets

Targets, with the resources that list them (2):
- ACAN (aggrecan): CollecTRI, DoRothEA, TRRUST; PMID 24421874
- NPPB (natriuretic peptide B): CollecTRI, DoRothEA, TRRUST; PMID 24421874

Transcription factor: SHOX2 (SHOX homeobox 2)
